Characterised fungal biosynthetic genes: beticolin 1 (FunBGCs)

Organism: Cercospora sp. JNU001

Genes, in cluster order
- BTG2 (WAU16862.1): FAD-dependent halogenase BTG2

References: PMID 35862137